Pathway figure: Biosynthesis of Fungal Natural Products Involving Two Separate Pathway Crosstalk
Paper: Biosynthesis of Fungal Natural Products Involving Two Separate Pathway Crosstalk. Guangzhi Dai, et al. J Fungi (Basel). 2022 Mar;8(3):320. PMC8948627, F3

Caption: The biosynthetic pathway of fungal polyketide azasperpyranone A (18).
